Carbamoyl phosphate degradation in Staphylococcus aureus (strain MSSA476)

Class: Metabolic intermediate metabolism

Sub-pathway: CO(2) and NH(3) from carbamoyl phosphate
Step 1 of 1: Carbamate kinase 1, gene arcC1 (SAS1103), UniProt Q6GA44, EC 2.7.2.2
  hydrogencarbonate + NH4(+) + ATP = carbamoyl phosphate + ADP + H2O + H(+) [RHEA:10152]
  Location: Cytoplasm
Step 1 of 1: Carbamate kinase 2, gene arcC2 (SAS2518), UniProt Q6G642, EC 2.7.2.2
  hydrogencarbonate + NH4(+) + ATP = carbamoyl phosphate + ADP + H2O + H(+) [RHEA:10152]
  Location: Cytoplasm
